Uncovering New Pathogen–Host Protein–Protein Interactions by Pairwise Structure Similarity
Uncovering New Pathogen–Host Protein–Protein Interactions by Pairwise Structure Similarity. Tao Cui, et al. PLoS One. 2016;11(1):e0147612. PMC4723085, F4

(A) Local PPIs network between M. tuberculosis proteins (red nodes) and human proteins (blue nodes) involved in the NF-κB signaling pathway. (B) Schematic of the NF-κB signaling pathway. Proteins found to be targeted by M. tuberculosis are indicated by black stars.

Text mining of the figure suggests these Homo sapiens genes: MAPK11, BCL3, NFKBIA, ZDHHC17, PRDX1, UBE2D1, MTPN, RHOA, UBE2N, RHOC, PRDX3, PPP5C, UBE2D3, PSMD10, MAPK14, CDKN2A, FAF1
